Organism: Rhodospirillum rubrum ATCC 11170
Source: RegPrecise 3
Regulator type: Transcription factor
Size: 6 genes in 2 operons
Method: comparative genomics reconstruction; positions are relative to the first gene's start codon

Regulated operons:
Operon PF03594-pdxK-PF00155-PF00202
  Site: AAATGGTCTG-(13)-AAGTGGCTGG-(6)-CAGGCCATTC at -115 (score 13.9)
  PF03594 (Rru_A1144): Putative pyridoxine transport protein
  pdxK (Rru_A1145): Pyridoxal kinase (EC 2.7.1.35)
  PF00155 (Rru_A1146): Pyridoxal phosphate-dependent transferase
  PF00202 (Rru_A1147): Pyridoxal phosphate-dependent transferase
Operon glyA-PF01168
  Site: AAATGGTCTG-(13)-AAATGGCAGG-(6)-CAGACCATCT at -151 (score 12.8)
  glyA (Rru_A1142): Serine hydroxymethyltransferase (EC 2.1.2.1)
  PF01168 (Rru_A1141): PLP-binding protein involved in PLP homeostasis

Regulon: PdxR regulon
Biological process: Pyridoxine/pyridoxal homeostasis
Regulator family: GntR/MocR
Regulator locus tag: Rru_A1143
Regulog: PdxR - Rhodospirillales
